SOS2: innate immunity interactions
Curated in InnateDB. Organism: Homo sapiens.

- PLCG1 interacts with SOS2 (physical association). affinity chromatography technology, PMID 10940929; pull down, T cell, T-lymphocyte cell line, PMID 17474147; coimmunoprecipitation, T cell, T-lymphocyte cell line, PMID 17474147; peptide array, PMID 17474147
- SOS2 physically interacts with GRB2 (physical interaction). coimmunoprecipitation, B cell, Burkitt lymphoma cell line, PMID 9199344; two hybrid, PMID 20936779; two hybrid, PMID 7629138; two hybrid, PMID 21988832
- SOS2 physically interacts with Shc1 (physical interaction). gst pull down, B cell, Burkitt lymphoma cell line, PMID 9199344